Type: synthetic organic

Targets:
1. CXCR4 [CXCR4] (antagonist; pIC50 8.0-8.1; human; PMID 19053768, 30476826)
2. CXCR4 [CXCR4] (antagonist; pEC50 9.0; human; PMID 19053768)
3. CXCR4 [Cxcr4] (antagonist; pIC50 8.0; rat; PMID 19053768)

Ligand: isothiourea-1t